Camp (MGI:MGI:108443)
Organism: Mus musculus
Type: Gene Ontology causal activity model

Annotated activities:
- Camp acts causally upstream of or within defense response to bacterium [sequence orthology: PMID 21115716]
- Camp acts causally upstream of or within antibacterial innate immune response (input Staphylococcus aureus) [mutant phenotype: PMID 16177355]
- Camp acts causally upstream of or within defense response to Gram-positive bacterium (input Streptococcus pyogenes NZ131) [mutant phenotype: PMID 16177355]
- Camp acts causally upstream of or within defense response to Gram-negative bacterium [direct assay: PMID 9148921]
Other statements:
- Camp (located in extracellular region) [sequence orthology: PMID 21115716]
- Camp (located in specific granule (part of leukocyte)) [direct assay: PMID 9148921]